4,5-Dihydroxybenzo[a]pyrene (cpd19545) in ModelSEED biochemistry

formula C20H12O2, charge 0, mass 284.0; SMILES Oc1c(O)c2cc3ccccc3c3ccc4cccc1c4c23; InChIKey AFDHSXYOTGMEAP-UHFFFAOYSA-N

Synonyms: Benzo[a]pyrene-4,5-diol

KEGG C18279

Formed in:
- Benzo[a]pyrene-cis-4,5-dihydrodiol => 2 H+ + 4,5-Dihydroxybenzo[a]pyrene (rxn16067, EC 1.3.-.-)
Consumed in:
- O2 + 4,5-Dihydroxybenzo[a]pyrene => 2 H+ + 4,5-Chrysenedicarboxylate (rxn16068, EC 1.13.11.-)